Automatic matches of the figure's words to Drosophila melanogaster gene names (unchecked): ds, fj, ft

Caption: Heirarchical model of the PCP signaling pathway. The pathway consists of three modules, the global, core, and tissue specific effector modules. According to the series model, the global module provides directional input to the core module (blue arrow) that establishes and amplifies subcellular asymmetry. This subcellular asymmetry is used to direct tissue specific effector module function within the cell. According to the parallel model, the global module communicates directly with the tissue specific effector module (green dashed arrow), without signaling to the core module. Directional information for the global module comes from tissue level expression gradients of Ds and Fj, but it is likely that other gradients are also important, at least in the wing (black dashed arrow). While Wnt proteins seem not to play a direct role in PCP signaling in Drosophila, they appear to do so in vertebrates (grey dashed arrows). Precisely how Wnt’s affect vertebrate PCP is unclear. Asymmetrically segregated core PCP proteins are shown. Various effector modules produce different tissue specific responses. Here, effectors establish the distal location for growth of a prehair, as on the wing and abdomen.
Paper: Asymmetric protein localization in planar cell polarity. Ying Peng, et al. Curr Top Dev Biol. ;101:33-53. PMC4854750, F1
Pathway figure: Heirarchical model of the PCP signaling pathway
